MNXR183197: 3'-hydroxyechinenone,NADH:oxygen 3-oxidoreductase

Reaction: NADH (MNXM10) + H(+) (MNXM1) + 3'-hydroxyechinenone (MNXM734802) + O2 (MNXM735438) = all-trans-adonixanthin (MNXM3897) + NAD(+) (MNXM8) + H2O (WATER)
Mass and charge balanced.
Compounds:
- NADH (MNXM10; chebi:57945), C21H27N7O14P2, charge -2, SMILES NC(=O)C1=CN([C@@H]2O[C@H](COP(=O)([O-])OP(=O)([O-])OC[C@H]3O[C@@H](N4C=NC5=C4N=CN=C5N)[C@H](O)[C@@H]3O)[C@@H](O)[C@H]2O)C=CC1
- H(+) (MNXM1; mnx:PROTON), H, charge 1, SMILES [H+]
- 3'-hydroxyechinenone (MNXM734802; metacycM:CPD-7861), C40H54O2, charge 0, SMILES CC1=C(/C=C/C(C)=C/C=C/C(C)=C/C=C/C=C(C)/C=C/C=C(C)/C=C/C2=C(C)C(=O)CCC2(C)C)C(C)(C)CC(O)C1
- O2 (MNXM735438; chebi:15379), O2, charge 0, SMILES O=O
- all-trans-adonixanthin (MNXM3897; chebi:80217), C40H54O3, charge 0, SMILES CC1=C(/C=C/C(C)=C/C=C/C(C)=C/C=C/C=C(C)/C=C/C=C(C)/C=C/C2=C(C)C(=O)[C@@H](O)CC2(C)C)C(C)(C)C[C@H](O)C1
- NAD(+) (MNXM8; chebi:57540), C21H26N7O14P2, charge -1, SMILES NC(=O)C1=CC=C[N+]([C@@H]2O[C@H](COP(=O)([O-])OP(=O)([O-])OC[C@H]3O[C@@H](N4C=NC5=C4N=CN=C5N)[C@H](O)[C@@H]3O)[C@@H](O)[C@H]2O)=C1
- H2O (WATER; mnx:WATER), H2O, charge 0, SMILES [H]O[H]

The same reaction in each source database:
- ModelSEED rxn39823 (3'-hydroxyechinenone,NADH:oxygen 3-oxidoreductase): NADH + O2 + H+ + 3-Hydroxyechinenone = H2O + NAD + Adonixanthin
